PPP1R13B (protein phosphatase 1, regulatory (inhibitor) subunit 13B)
Signalling relations curated in SPIKE. Organism: Homo sapiens.

- Upstream: E2F3 activates (+) PPP1R13B by transcription regulation. Generated from Curie catalysis cre1083 and reaction () [Calzone 2008, PMID 18319725]
- Upstream: E2F1 activates (+) PPP1R13B by transcription regulation. Generated from Curie catalysis cre976 and reaction () [Calzone 2008, PMID 18319725]
- Upstream: E2F2 activates (+) PPP1R13B by transcription regulation. Generated from Curie catalysis cre1044 and reaction () [Calzone 2008, PMID 18319725]
- Downstream: PPP1R13B activates (+) TP53 by physical interaction [Liu 2005, PMID 16139958]
- Interacts with: TP63 [PMID 14729977]; APC (Y2H) [PMID 20936779]; CDC5L (Y2H) [PMID 17043677, 17145710]; NTAQ1 (Y2H) [PMID 16189514]; PLEKHA5 (Y2H) [PMID 20936779]; PPP1CA (Y2H) [PMID 15231748]; ATN1 (Y2H) [PMID 16713569]; IFT54 (Y2H) [PMID 17043677, 17145710]; RERE (Y2H) [PMID 16713569]; TP73 [PMID 14729977]; ZNF652 (IP) [PMID 16966434]; TNIK (Y2H) [PMID 17145710]; TUBB (Y2H) [PMID 16169070]